Increase, Cytotoxicity (urothelial cells) leads to Increase, Regenerative cell proliferation (urothelial cells)
Key event relationship 796, AOP-Wiki
Upstream event: Increase, Cytotoxicity (urothelial cells)
Downstream event: Increase, Regenerative cell proliferation (urothelial cells)

Part of:
- Urinary bladder calculi leading to urothelial papillomas and carcinomas (in mouse and rat) (AOP 121)